MNXR119904: reaction in the MetaNetX namespace

Reaction: GDP-6-deoxy-4-keto-D-arabino-heptose + H(+) + NADPH = GDP-6-deoxy-D-altro-heptose + NADP(+)
Mass and charge balanced.
Compounds:
- GDP-6-deoxy-4-keto-D-arabino-heptose (MNXM1100433; metacycM:CPD-17407), C17H23N5O16P2, charge -2, SMILES NC1=NC2=C(N=CN2[C@@H]2O[C@H](COP(=O)([O-])OP(=O)([O-])O[C@H]3O[C@H](CCO)C(=O)[C@@H](O)[C@@H]3O)[C@@H](O)[C@H]2O)C(=O)N1
- H(+) (MNXM1; mnx:PROTON), H, charge 1, SMILES [H+]
- NADPH (MNXM738702; chebi:57783), C21H26N7O17P3, charge -4, SMILES NC(=O)C1=CN([C@@H]2O[C@H](COP(=O)([O-])OP(=O)([O-])OC[C@H]3O[C@@H](N4C=NC5=C4N=CN=C5N)[C@H](OP(=O)([O-])[O-])[C@@H]3O)[C@@H](O)[C@H]2O)C=CC1
- GDP-6-deoxy-D-altro-heptose (MNXM1100793; metacycM:CPD-17409), C17H25N5O16P2, charge -2, SMILES NC1=NC2=C(N=CN2[C@@H]2O[C@H](COP(=O)([O-])OP(=O)([O-])O[C@H]3O[C@H](CCO)[C@@H](O)[C@@H](O)[C@@H]3O)[C@@H](O)[C@H]2O)C(=O)N1
- NADP(+) (MNXM5; chebi:58349), C21H25N7O17P3, charge -3, SMILES NC(=O)C1=CC=C[N+]([C@@H]2O[C@H](COP(=O)([O-])OP(=O)([O-])OC[C@H]3O[C@@H](N4C=NC5=C4N=CN=C5N)[C@H](OP(=O)([O-])[O-])[C@@H]3O)[C@@H](O)[C@H]2O)=C1
EC numbers: 1.1.1

The same reaction in each source database:
- MetaCyc RXN-16162: GDP-6-deoxy-4-keto-D-arabino-heptose + NADPH + H+ => GDP-6-deoxy-D-altro-heptose + NADP+
- ModelSEED rxn42015: NADPH + H+ + GDP-6-deoxy-4-keto-D-arabino-heptose = NADP + GDP-6-deoxy-D-altro-heptose
